a mannosylinositol-1-phospho-N-acyl-sphingoid base (cpd40204) in ModelSEED biochemistry

formula C16H27NO16PR2, charge -1; SMILES *C(=O)N[C@@H](COP(=O)([O-])O[C@@H]1[C@H](O)[C@H](O)[C@@H](O)[C@H](O)[C@H]1OC1O[C@H](CO)[C@@H](O)[C@H](O)[C@@H]1O)[C@@H](*)O

Synonyms: a mannosylinositol phosphorylceramide; mannosylinositol phosphorylceramide

MetaCyc Mannosylinositol-phosphorylceramides; ChEBI 64997

Formed in:
- GDP-mannose + an inositol-1-phosphoceramide <=> GDP + H+ + a mannosylinositol-1-phospho-N-acyl-sphingoid base (rxn53997)
Consumed in:
- L-1-phosphatidyl-inositols + a mannosylinositol-1-phospho-N-acyl-sphingoid base <=> a 1,2-diacyl-sn-glycerol + an inositol phosphomannosylnositol-1-phospho-N-acylsphingoid base (rxn53927)
- H2O + a mannosylinositol-1-phospho-N-acyl-sphingoid base <=> H+ + mannose-1D-myo-inositol 1-phosphate + an N-acyl-sphingoid base (rxn53948)